Pathway: (R)-pantothenate biosynthesis
Organism: Rhodopseudomonas palustris (strain TIE-1)

Class: Cofactor biosynthesis

Sub-pathway: (R)-pantoate from 3-methyl-2-oxobutanoate
Step 1 of 2: 3-methyl-2-oxobutanoate hydroxymethyltransferase, gene panB (Rpal_3508), UniProt B3Q9V6, EC 2.1.2.11
  (6R)-5,10-methylene-5,6,7,8-tetrahydrofolate + 3-methyl-2-oxobutanoate + H2O = 2-dehydropantoate + (6S)-5,6,7,8-tetrahydrofolate [RHEA:11824]
  Cofactors: Mg(2+)
  Location: Cytoplasm
  Function: Catalyzes the reversible reaction in which hydroxymethyl group from 5,10-methylenetetrahydrofolate is transferred onto alpha-ketoisovalerate to form ketopantoate.
  Evidence for the pathway: by sequence model
